A KEGG ortholog group

Modules
* Bacillus anthracis pathogenicity signature, polyglutamic acid capsule biosynthesis (M00860)

Functional classification
* KEGG Orthology (KO) > Brite Hierarchies > Protein families: genetic information processing > Transcription factors
* Transcription factors > Prokaryotic type > Other transcription factors > BglG family

The ortholog described above: anthrax toxin expression trans-acting positive regulator
KEGG ortholog K22976
Symbol: atxA

Cross-references
* COG: COG3711

References
* Uchida I et al. Cloning and characterization of a gene whose product is a trans-activator of anthrax toxin synthesis. J Bacteriol 175:5329-38 (1993) PMID:8366021
